A KEGG ortholog group

## Pathways
  MAPK signaling pathway (map04010)

## Functional classification
  KEGG Orthology (KO) > Brite Hierarchies > Protein families: metabolism > Protein phosphatases and associated proteins
  Enzymes > 3. Hydrolases > 3.1  Acting on ester bonds > 3.1.3  Phosphoric-monoester hydrolases > 3.1.3.48  protein-tyrosine-phosphatase
  Protein phosphatases and associated proteins > Protein tyrosine phosphatases (PTPs) > Class I PTPs (Classical) > Non-receptor PTPs

Name of this ortholog: tyrosine-protein phosphatase non-receptor type 7
KEGG ortholog K18019
Symbol: PTPN7
EC: 3.1.3.48

## Genes in model organisms
  Homo sapiens (human): PTPN7
  Mus musculus (house mouse): Ptpn7
  Rattus norvegicus (rat): Ptpn7

## Cross-references
  GO: 0004725

## References
  Pettiford SM and Herbst R. The MAP-kinase ERK2 is a specific substrate of the protein tyrosine phosphatase HePTP. Oncogene 19:858-69 (2000) doi:10.1038/sj.onc.1203408
